EC 1.20.9.1: arsenate reductase (azurin) (BRENDA)
Synonyms: aoxA, aoxB, arsenite oxidase, EC 1.20.98.1
MetaCyc pathways: arsenite to oxygen electron transfer (via azurin)

Protein in Alcaligenes faecalis: studied in [Anderson 1992, Anderson 2003]; aioB (Q7SIF3), aioA (Q7SIF4) (aioB (Q7SIF3): small subunit aoxA; aioA (Q7SIF4): large subunit aoxB) [Ellis 2001]
Natural substrates and products in Alcaligenes faecalis: enzyme is expressed during the exponential and stationary phases of growth. Arsenite oxidase, azurin and cytochrome c may form the basis of an electron transport chain [Anderson 2003]
Substrates and products in Alcaligenes faecalis: arsenite + H2O + azurin(oxidized) -> arsenate + azurin(reduced) [Anderson 1992]; arsenite + H2O + azurin(oxidized) => arsenate + azurin(reduced) [Ellis 2001]
Cofactors in Alcaligenes faecalis: iron-sulfur centre (the large subunit contains a [3Fe-4S] cluster. The small subunit contains a Rieske-type [2Fe-2S] site) [Ellis 2001]; molybdopterin (the large subunit contains a Mo site, consisting of a Mo atom bound to two pterin cofactors) [Ellis 2001]
Metals and ions in Alcaligenes faecalis: Fe (contains 3 to 4 mol of Fe per 85 kD protein) [Anderson 1992]; Mo (contains 0.75 mol Mo per mol of protein) [Anderson 1992]; Mo (contains one Mo binding site) [Anderson 1992]; Fe (contains a [3Fe-4S] cluster and a Rieske-type [2Fe-2S] site) [Ellis 2001]; Iron (the large subunit contains a [3Fe-4S] cluster. The small subunit contains a Rieske-type [2Fe-2S] site) [Ellis 2001]; Molybdenum (the large subunit contains a Mo site, consisting of a Mo atom bound to two pterin cofactors) [Ellis 2001]
KM in Alcaligenes faecalis: 0.008 mM for azurin [Anderson 1992]; 0.07 mM for arsenite [Anderson 1992]
kcat in Alcaligenes faecalis: 27 s-1 for azurin [Anderson 1992]
Specific activity in Alcaligenes faecalis: 2.88 µmol/min/mg [Anderson 1992]
Source tissue in Alcaligenes faecalis: enzyme is expressed during the exponential and stationary phases of growth [Anderson 2003]
Subunits in Alcaligenes faecalis: monomer (SDS-PAGE) [Anderson 1992]; heterodimer [Ellis 2001]
Molecular weight in Alcaligenes faecalis: 85000 Da (gel filtration) [Anderson 1992]
pH optimum in Alcaligenes faecalis: 6 [Anderson 1992]
Crystal structure in Alcaligenes faecalis: crystal structure of arsenite oxidase to 2.03A in a P21 crystal form with two molecules in the asymmetric unit and to 1.64 A in a P1 crystal form with four molecules in the asymmetric unit. The large subunit contains a Mo site, consisting of a Mo atom bound to two pterin cofactors, and a [3Fe-4S] cluster. The small subunit contains a Rieske-type [2Fe-2S] site [Ellis 2001]
Application in Alcaligenes faecalis: environmental protection (important implications for biomediation of arsenite contaminated soils and groud water) [Anderson 2003]
Names used in Alcaligenes faecalis: aoxA [Ellis 2001]; aoxB [Ellis 2001]

Protein in Arthrobacter sp.: studied in [Prasad 2009]
Substrates and products in Arthrobacter sp.: arsenite + 2,6-dichlorophenol indophenol -> arsenate + reduced 2,6-dichlorophenol indophenol [Prasad 2009]
Inhibitors (-) in Arthrobacter sp.: Co2+ (1 mM, 1.5% residual activity) [Prasad 2009]; diethyldicarbonate (1 mM, 5% residual activity) [Prasad 2009]; not inhibitory: 1 mM of Na+, Ca2+, Fe2+, Mo6+ and EDTA [Prasad 2009]; Zn2+ (1 mM, 1.8% residual activity) [Prasad 2009]
KM in Arthrobacter sp.: 0.026 mM for arsenite (pH 6.0) [Prasad 2009]
Localisation in Arthrobacter sp.: membrane (about 90% of enzyme activity within the membrane fraction) [Prasad 2009]; periplasm (about 10% of enzyme activity within the periplasmic space) [Prasad 2009]
Subunits in Arthrobacter sp.: dimer (1* 85000, subunit LSU, plus 1 * 14000, subunit SSU, SDS-PAGE) [Prasad 2009]
Molecular weight in Arthrobacter sp.: 14000 Da (1* 85000, subunit LSU, plus 1 * 14000, subunit SSU, SDS-PAGE) [Prasad 2009]; 100000 Da (PAGE) [Prasad 2009]
pH optimum in Arthrobacter sp.: 6 [Prasad 2009]
Temperature optimum in Arthrobacter sp.: 25 °C [Prasad 2009]
Temperature range in Arthrobacter sp.: 5-35 °C (more than 92% residual activity) [Prasad 2009]
pH stability in Arthrobacter sp.: 5 (78% residual activity) [Prasad 2009]; 7 (85% residual activity) [Prasad 2009]; 8 (82% residual activity) [Prasad 2009]
Thermal stability in Arthrobacter sp.: 40 °C (1 h, 70% residual activity) [Prasad 2009]; 45 °C (1 h, 55% residual activity) [Prasad 2009]; 50 °C (1 h, 15% residual activity) [Prasad 2009]

Protein in Chrysiogenes arsenatis: studied in [Krafft 1998]
Substrates and products in Chrysiogenes arsenatis: arsenate + azurin(red) -> arsenite + H2O + azurin(ox) [Krafft 1998]
Metals and ions in Chrysiogenes arsenatis: Fe (contains) [Krafft 1998]; Mo (contains) [Krafft 1998]; Zn (contains) [Krafft 1998]
KM in Chrysiogenes arsenatis: 0.3 mM for arsenate [Krafft 1998]
kcat in Chrysiogenes arsenatis: 14400 s-1 for arsenate [Krafft 1998]
Specific activity in Chrysiogenes arsenatis: 7013 µmol/min/mg [Krafft 1998]
Localisation in Chrysiogenes arsenatis: periplasm [Krafft 1998]
Subunits in Chrysiogenes arsenatis: dimer (1 * 87000 + 1 * 29000, SDS-PAGE) [Krafft 1998]
Molecular weight in Chrysiogenes arsenatis: 29000 Da (1 * 87000 + 1 * 29000, SDS-PAGE) [Krafft 1998]; 87000 Da (1 * 87000 + 1 * 29000, SDS-PAGE) [Krafft 1998]; 123000 Da (gel filtration) [Krafft 1998]

Protein in Rhizobium sp.: studied in [Male 2007, Inskeep 2007]
Substrates and products in Rhizobium sp.: arsenite + H2O + azurin(ox) -> arsenate + azurin(red) [Male 2007, Inskeep 2007]
Metals and ions in Rhizobium sp.: Mo [Male 2007, Inskeep 2007]
Storage in Rhizobium sp.: -80°C, 50 mM MES-buffer, pH 5.5, 100 mM NaCl [Male 2007]
Purification in Rhizobium sp.: gel filtration [Male 2007]
Application in Rhizobium sp.: biosensor for arsenite using molybdenum-containing arsenite oxidase, which is applicable for repeated analysis of spiked arsenite in tap water, river water, and commercial mineral water [Male 2007]; bacterial arsenite oxidase genes are not only phylogenetically diverse, but also ecologically widespread. Genes for aerobic arsenite oxidation are widely distributed in the bacterial domain, are widespread in soil-water systems containing arsenite, and play a critical role in the biogeochemical cycling of arsenite [Inskeep 2007]

Protein in Variovorax sp.: Q2EH92 [Inskeep 2007]
Substrates and products in Variovorax sp.: arsenite + H2O + azurin(ox) -> arsenate + azurin(red) [Inskeep 2007]
Metals and ions in Variovorax sp.: Mo [Inskeep 2007]
Activators (+) in Variovorax sp.: expression of the aroA-like gene in Variovorax sp. strain RM1 is induced by arsenite [Inskeep 2007]
Application in Variovorax sp.: bacterial arsenite oxidase genes are not only phylogenetically diverse, but also ecologically widespread. Genes for aerobic arsenite oxidation are widely distributed in the bacterial domain, are widespread in soil-water systems containing arsenite, and play a critical role in the biogeochemical cycling of arsenite [Inskeep 2007]

Protein in Achromobacter sp.: A0SI87, A0SI92 [Inskeep 2007]
Substrates and products in Achromobacter sp.: arsenite + H2O + azurin(ox) -> arsenate + azurin(red) [Inskeep 2007]
Metals and ions in Achromobacter sp.: Mo [Inskeep 2007]
Application in Achromobacter sp.: bacterial arsenite oxidase genes are not only phylogenetically diverse, but also ecologically widespread. Genes for aerobic arsenite oxidation are widely distributed in the bacterial domain, are widespread in soil-water systems containing arsenite, and play a critical role in the biogeochemical cycling of arsenite [Inskeep 2007]

Protein in Agrobacterium tumefaciens: aoxB (Q2VGA9) [Inskeep 2007]
Substrates and products in Agrobacterium tumefaciens: arsenite + H2O + azurin(ox) -> arsenate + azurin(red) [Inskeep 2007]
Metals and ions in Agrobacterium tumefaciens: Mo [Inskeep 2007]
Application in Agrobacterium tumefaciens: bacterial arsenite oxidase genes are not only phylogenetically diverse, but also ecologically widespread. Genes for aerobic arsenite oxidation are widely distributed in the bacterial domain, are widespread in soil-water systems containing arsenite, and play a critical role in the biogeochemical cycling of arsenite [Inskeep 2007]

Protein in arsenite-oxidising alpha proteobacterium Ben-5: A0SI89 [Inskeep 2007]
Substrates and products in arsenite-oxidising alpha proteobacterium Ben-5: arsenite + H2O + azurin(ox) -> arsenate + azurin(red) [Inskeep 2007]
Metals and ions in arsenite-oxidising alpha proteobacterium Ben-5: Mo [Inskeep 2007]
Application in arsenite-oxidising alpha proteobacterium Ben-5: bacterial arsenite oxidase genes are not only phylogenetically diverse, but also ecologically widespread. Genes for aerobic arsenite oxidation are widely distributed in the bacterial domain, are widespread in soil-water systems containing arsenite, and play a critical role in the biogeochemical cycling of arsenite [Inskeep 2007]

Protein in arsenite-oxidising alpha proteobacterium NT-4: A0SI88 [Inskeep 2007]
Substrates and products in arsenite-oxidising alpha proteobacterium NT-4: arsenite + H2O + azurin(ox) -> arsenate + azurin(red) [Inskeep 2007]
Metals and ions in arsenite-oxidising alpha proteobacterium NT-4: Mo [Inskeep 2007]
Application in arsenite-oxidising alpha proteobacterium NT-4: bacterial arsenite oxidase genes are not only phylogenetically diverse, but also ecologically widespread. Genes for aerobic arsenite oxidation are widely distributed in the bacterial domain, are widespread in soil-water systems containing arsenite, and play a critical role in the biogeochemical cycling of arsenite [Inskeep 2007]

Protein in arsenite-oxidising beta proteobacterium WA13: A0SI90 [Inskeep 2007]
Substrates and products in arsenite-oxidising beta proteobacterium WA13: arsenite + H2O + azurin(ox) -> arsenate + azurin(red) [Inskeep 2007]
Metals and ions in arsenite-oxidising beta proteobacterium WA13: Mo [Inskeep 2007]
Application in arsenite-oxidising beta proteobacterium WA13: bacterial arsenite oxidase genes are not only phylogenetically diverse, but also ecologically widespread. Genes for aerobic arsenite oxidation are widely distributed in the bacterial domain, are widespread in soil-water systems containing arsenite, and play a critical role in the biogeochemical cycling of arsenite [Inskeep 2007]

Protein in arsenite-oxidising beta proteobacterium WA19: A0SI91 [Inskeep 2007]
Substrates and products in arsenite-oxidising beta proteobacterium WA19: arsenite + H2O + azurin(ox) -> arsenate + azurin(red) [Inskeep 2007]
Metals and ions in arsenite-oxidising beta proteobacterium WA19: Mo [Inskeep 2007]
Application in arsenite-oxidising beta proteobacterium WA19: bacterial arsenite oxidase genes are not only phylogenetically diverse, but also ecologically widespread. Genes for aerobic arsenite oxidation are widely distributed in the bacterial domain, are widespread in soil-water systems containing arsenite, and play a critical role in the biogeochemical cycling of arsenite [Inskeep 2007]

Protein in Hydrogenophaga sp. NT-14: A0SI86 [Inskeep 2007]
Substrates and products in Hydrogenophaga sp. NT-14: arsenite + H2O + azurin(ox) -> arsenate + azurin(red) [Inskeep 2007]
Metals and ions in Hydrogenophaga sp. NT-14: Mo [Inskeep 2007]
Application in Hydrogenophaga sp. NT-14: bacterial arsenite oxidase genes are not only phylogenetically diverse, but also ecologically widespread. Genes for aerobic arsenite oxidation are widely distributed in the bacterial domain, are widespread in soil-water systems containing arsenite, and play a critical role in the biogeochemical cycling of arsenite [Inskeep 2007]

Protein in Mesorhizobium sp.: Q2EH91 [Inskeep 2007]
Substrates and products in Mesorhizobium sp.: arsenite + H2O + azurin(ox) -> arsenate + azurin(red) [Inskeep 2007]
Metals and ions in Mesorhizobium sp.: Mo [Inskeep 2007]
Application in Mesorhizobium sp.: bacterial arsenite oxidase genes are not only phylogenetically diverse, but also ecologically widespread. Genes for aerobic arsenite oxidation are widely distributed in the bacterial domain, are widespread in soil-water systems containing arsenite, and play a critical role in the biogeochemical cycling of arsenite [Inskeep 2007]

Protein in Thermus sp.: Q30BE2 [Inskeep 2007]
Substrates and products in Thermus sp.: arsenite + H2O + azurin(ox) -> arsenate + azurin(red) [Inskeep 2007]
Metals and ions in Thermus sp.: Mo [Inskeep 2007]
Application in Thermus sp.: bacterial arsenite oxidase genes are not only phylogenetically diverse, but also ecologically widespread. Genes for aerobic arsenite oxidation are widely distributed in the bacterial domain, are widespread in soil-water systems containing arsenite, and play a critical role in the biogeochemical cycling of arsenite [Inskeep 2007]

Protein in Thermus thermophilus: TTHB127 (Q53W39) [Inskeep 2007]
Substrates and products in Thermus thermophilus: arsenite + H2O + azurin(ox) -> arsenate + azurin(red) [Inskeep 2007]
Metals and ions in Thermus thermophilus: Mo [Inskeep 2007]
Application in Thermus thermophilus: bacterial arsenite oxidase genes are not only phylogenetically diverse, but also ecologically widespread. Genes for aerobic arsenite oxidation are widely distributed in the bacterial domain, are widespread in soil-water systems containing arsenite, and play a critical role in the biogeochemical cycling of arsenite [Inskeep 2007]

Protein in Rhizobium sp. NT-26: studied in [Male 2007]
Substrates and products in Rhizobium sp. NT-26: arsenite + H2O + azurin(ox) -> arsenate + azurin(red) [Male 2007]

Protein in Achromobacter sp. NT10: A0SI87 [Inskeep 2007]
Substrates and products in Achromobacter sp. NT10: arsenite + H2O + azurin(ox) -> arsenate + azurin(red) [Inskeep 2007]

Protein in Achromobacter sp. WA20: A0SI92 [Inskeep 2007]
Substrates and products in Achromobacter sp. WA20: arsenite + H2O + azurin(ox) -> arsenate + azurin(red) [Inskeep 2007]

Protein in Agrobacterium tumefaciens 5A: aoxB (Q2VGA9) [Inskeep 2007]
Substrates and products in Agrobacterium tumefaciens 5A: arsenite + H2O + azurin(ox) -> arsenate + azurin(red) [Inskeep 2007]

Protein in arsenite-oxidising alpha proteobacterium Ben-5 Ben5: A0SI89 [Inskeep 2007]
Substrates and products in arsenite-oxidising alpha proteobacterium Ben-5 Ben5: arsenite + H2O + azurin(ox) -> arsenate + azurin(red) [Inskeep 2007]

Protein in Hydrogenophaga sp. WA13: A0SI90 [Inskeep 2007]
Substrates and products in Hydrogenophaga sp. WA13: arsenite + H2O + azurin(ox) -> arsenate + azurin(red) [Inskeep 2007]

Protein in Mesorhizobium sp. DM1: Q2EH91 [Inskeep 2007]
Substrates and products in Mesorhizobium sp. DM1: arsenite + H2O + azurin(ox) -> arsenate + azurin(red) [Inskeep 2007]

Protein in Rhizobium sp. NT26: studied in [Inskeep 2007]
Substrates and products in Rhizobium sp. NT26: arsenite + H2O + azurin(ox) -> arsenate + azurin(red) [Inskeep 2007]

Protein in Sinorhizobium sp. NT4: A0SI88 [Inskeep 2007]
Substrates and products in Sinorhizobium sp. NT4: arsenite + H2O + azurin(ox) -> arsenate + azurin(red) [Inskeep 2007]

Protein in Thermus sp. HR13: Q30BE2 [Inskeep 2007]
Substrates and products in Thermus sp. HR13: arsenite + H2O + azurin(ox) -> arsenate + azurin(red) [Inskeep 2007]

Protein in Thermus thermophilus HB8 / ATCC 27634 / DSM 579: TTHB127 (Q53W39) [Inskeep 2007]
Substrates and products in Thermus thermophilus HB8 / ATCC 27634 / DSM 579: arsenite + H2O + azurin(ox) -> arsenate + azurin(red) [Inskeep 2007]

Protein in Variovorax sp. RM1: Q2EH92 [Inskeep 2007]
Substrates and products in Variovorax sp. RM1: arsenite + H2O + azurin(ox) -> arsenate + azurin(red) [Inskeep 2007]

Protein in Alcaligenes faecalis NCIB 8687: aioB (Q7SIF3), aioA (Q7SIF4) (aioB (Q7SIF3): small subunit aoxA; aioA (Q7SIF4): large subunit aoxB) [Ellis 2001]

References:
[Anderson 1992] Anderson, G.L.; Williams, J.; Hille, R. The purification and characterization of arsenite oxidase from Alcaligenes faecalis, a molybdenum-containing hydroxylase (1992), J. Biol. Chem., 267, 23674-23682.
[Ellis 2001] Ellis, P.J.; Conrads, T.; Hille, R.; Kuhn, P. Crystal structure of the 100 kDa arsenite oxidase from Alcaligenes faecalis in two crystal forms at 1.64 A and 2.03 A (2001), Structure, 9, 125-132.
[Krafft 1998] Krafft, T.; Macy, J.M. Purification and characterization of the respiratory arsenate reductase of Chrysiogenes arsenatis (1998), Eur. J. Biochem., 255, 647-653.
[Anderson 2003] Anderson, G.L.; Love, M.; Zeider, B.K. Metabolic energy from arsenite oxidation in Alcaligenes faecalis (2003), J. Phys. IV Proc., 107, 49-52.
[Male 2007] Male, K.B.; Hrapovic, S.; Santini, J.M.; Luong, J.H. Biosensor for arsenite using arsenite oxidase and multiwalled carbon nanotube modified electrodes (2007), Anal. Chem., 79, 7831-7837.
[Inskeep 2007] Inskeep, W.P.; Macur, R.E.; Hamamura, N.; Warelow, T.P.; Ward, S.A.; Santini, J.M. Detection, diversity and expression of aerobic bacterial arsenite oxidase genes (2007), Environ. Microbiol., 9, 934-943.
[Prasad 2009] Prasad, K.S.; Subramanian, V.; Paul, J. Purification and characterization of arsenite oxidase from Arthrobacter sp. (2009), Biometals, 22, 711-721.